Caryophyllin (cpd17382) in ModelSEED biochemistry

formula C30H47O3, charge -1; SMILES CC1(C)CC[C@]2(C(=O)[O-])CC[C@]3(C)C(=CC[C@@H]4[C@@]5(C)CC[C@H](O)C(C)(C)[C@@H]5CC[C@]43C)[C@@H]2C1; InChIKey MIJYXULNPSFWEK-GTOFXWBISA-M

Synonyms: 3-beta-Hydroxyolean-12-en-28-oic acid; 3beta-Hydroxyolean-12-en-28-oic acid; 3beta-hydroxyolean-12-en-28-oate; 3beta-hydroxyolean-12-en-28-oic acid; Astrantiagenin C; Oleanolic acid; oleanic acid; oleanolate

KEGG C17148; MetaCyc CPD-9459; ChEBI 82828

Formed in:
- 3 O2 + beta-Amyrin + 3 Reduced flavin <=> 4 H2O + 4 H+ + 3 Flavin + Caryophyllin (rxn41235, EC 1.14.14.126)
- O2 + Reduced flavin + oleanolic aldehyde <=> H2O + 2 H+ + Flavin + Caryophyllin (rxn47897)
- 3 O2 + beta-amyrin + 3 reduced [NADPH--hemoprotein reductase] <=> 4 H2O + 4 H+ + Caryophyllin + 3 oxidized [NADPH--hemoprotein reductase] (rxn51647)
- O2 + oleanolic aldehyde + reduced [NADPH--hemoprotein reductase] <=> H2O + 2 H+ + Caryophyllin + oxidized [NADPH--hemoprotein reductase] (rxn51650)
Consumed in:
- UDPglucuronate + Caryophyllin <=> UDP + H+ + Oleanoic acid 3-O-glucuronide (rxn25286, EC 2.4.1.17)
- 3 O2 + Caryophyllin + 3 Reduced flavin <=> 4 H2O + 4 H+ + 3 Flavin + gypsogenate (rxn42880)
- O2 + Caryophyllin + Reduced flavin <=> H2O + H+ + Flavin + 3beta,16beta-dihydroxyolean-12-en-28-oic acid (rxn43620)
- UDP-glucose + Caryophyllin <=> UDP + H+ + oleanolate 3-O-beta-D-glucoside (rxn48005, EC 2.4.1.dx)
- O2 + Caryophyllin + reduced [NADPH--hemoprotein reductase] <=> H2O + H+ + 3beta,16beta-dihydroxyolean-12-en-28-oic acid + oxidized [NADPH--hemoprotein reductase] (rxn53896)
- 3 O2 + Caryophyllin + 3 reduced [NADPH--hemoprotein reductase] <=> 4 H2O + 4 H+ + gypsogenate + 3 oxidized [NADPH--hemoprotein reductase] (rxn54106)
- O2 + Caryophyllin + reduced [NADPH--hemoprotein reductase] <=> H2O + H+ + (3-beta,4-alpha)-3,23-Dihydroxyolean-12-en-28-oic acid + oxidized [NADPH--hemoprotein reductase] (rxn54107)